EGFR/PI3K/Akt signaling pathway
Organism: Homo sapiens
Source: CPAD, pathway

Members (2):
- ADAM17, LRIG1